6-sulfo-beta-D-quinovose (cpd38322) in ModelSEED biochemistry

formula C6H11O8S, charge -1; SMILES O=S(=O)([O-])C[C@H]1O[C@@H](O)[C@H](O)[C@@H](O)[C@@H]1O; InChIKey QFBWOLBPVQLZEH-VFUOTHLCSA-M

Synonyms: 6-deoxy-6-beta-D-sulfoglucose; 6-deoxy-6-sulfo-beta-D-glucopyranose; 6-deoxy-6-sulfonato-beta-D-glucopyranose; 6-sulfo-beta-quinovose(1-); 6-sulfonato-beta-quinovose; beta-D-sulphoquinovose; beta-sulfoquinovose

MetaCyc CPD-21686; ChEBI 142957

Formed in:
- 6-sulfo-alpha-D-quinovose <=> 6-sulfo-beta-D-quinovose (rxn54630)
Consumed in:
- 6-sulfo-beta-D-quinovose <=> 6-deoxy-6-sulfo-D-fructose (rxn51175)
- 6-sulfo-beta-D-quinovose <=> 6-sulfo-D-rhamnose (rxn56979)